MNXR162555: R hydroxy acyl CoA thioesterase C80

Reaction: 3 hydroxyoctanoic acid (MNXM1092450) + CoA (MNXM727276) = (R)-Hydroxyoctanoyl-CoA (MNXM4930) + H2O (WATER)
Not balanced or not checked.

The same reaction in each source database:
- BiGG RHACOAE80 (R hydroxy acyl CoA thioesterase C80): Coenzyme A + H+ + 3 hydroxyoctanoic acid = H2O H2O + (R)-Hydroxyoctanoyl-CoA
